Regulation of HIF-1A by the PI3K pathway
Hypoxia-Inducible Factor in Thyroid Carcinoma. Natalie Burrows, et al. J Thyroid Res. 2011;2011:762905. PMC3134378, Figure 3

Regulation of HIF-1α by the PI3K pathway. Stimulation of receptor tyrosine kinases (RTKs) by growth factors or activating mutations in the RAS family of GTPases, such as KRAS, results in activation of PI3K. Activated PI3K enables the phosphorylation and activation of AKT. AKT in turn activates mammalian mTOR by disrupting the inhibitory interaction of the TSC1/TSC2 complex with mTOR. mTOR enhances HIF-1 signalling in a multimechanistic way (a) By activating the translational machinery proteins p70S6K and EIF-4E leading to enhanced protein synthesis of HIF-1α and (b) By promoting the interaction of HIF-1α with the coactivator p300, possibly by direct phosphorylation of HIF-1α via interaction with the scaffold protein raptor. Additionally, deletion or loss of function of negative regulators of the PI3K pathway leads to enhanced signalling and activation of HIF-1. These include PTEN, p53, PML, and TSC1/2. The phosphatase PTEN dephosphorylates the products of PI3K, inhibiting activation of AKT and subsequent downstream targets. p53 inhibits PI3K signalling at multiple levels; p53 inhibits transcription of the catalytic subunit of PI3K (p110α), enhances transcription of PTEN and TSC2, interacts with HIF-1α, and recruits MDM2, targeting HIF-1α for proteosomal degradation. PML inhibits mTOR under hypoxia and TSC1/2 interacts with and prevents activation of mTOR in the absence of PI3K activation.

Text mining of the figure suggests these Homo sapiens genes: KRAS, PTEN, MTOR, PML, TSC2, TSC1, CA9
